Reactive Nitrogen Species
Rattus norvegicus, Comparative Toxicogenomics Database, MeSH D026361

Interactions in context:
- NOS1 protein affects the reaction [1,2,4-trimethylcyclohexane results in increased abundance of Reactive Nitrogen Species] (PMID 11377403)
- POMC protein results in increased abundance of Reactive Nitrogen Species (PMID 15554453)
- [manganese tetrakis-(N-methyl-2 pyridyl) porphyrin affects the abundance of [Reactive Oxygen Species co-treated with Reactive Nitrogen Species]] which affects the expression of SLC9A1 (PMID 20003708)
- [manganese tetrakis-(N-methyl-2 pyridyl) porphyrin affects the abundance of [Reactive Oxygen Species co-treated with Reactive Nitrogen Species]] which affects the expression of SLC9A3 (PMID 20003708)

Effects on cell and tissue processes:
- Melatonin inhibits the reaction [[Methamphetamine results in increased positive regulation of reactive oxygen species biosynthetic process] which results in increased abundance of Reactive Nitrogen Species], in Brain, Microvessels, Endothelial Cells, Cells, Cultured (PMID 28223141)
- [Methamphetamine results in increased positive regulation of reactive oxygen species biosynthetic process] which results in increased abundance of Reactive Nitrogen Species, in Brain, Microvessels, Endothelial Cells, Cells, Cultured (PMID 28223141)
- [tert-Butylhydroperoxide results in increased positive regulation of reactive oxygen species biosynthetic process] which results in increased abundance of Reactive Nitrogen Species, in Mitochondria, Liver (PMID 22509279)
- Verapamil promotes the reaction [[Methamphetamine results in increased positive regulation of reactive oxygen species biosynthetic process] which results in increased abundance of Reactive Nitrogen Species], in Brain, Microvessels, Endothelial Cells, Cells, Cultured (PMID 28223141)
- Ascorbic Acid inhibits the reaction [[[lead acetate results in increased abundance of Lead] which affects reactive nitrogen species metabolic process] which results in increased abundance of Reactive Nitrogen Species], in Cerebellum, Synaptosomes (PMID 32407874)
- [[Cadmium Chloride results in increased abundance of Cadmium] which affects reactive nitrogen species metabolic process] which results in increased abundance of Reactive Nitrogen Species, in Liver (PMID 31639282)
- [[Cadmium Chloride results in increased abundance of Cadmium] which affects reactive nitrogen species metabolic process] which results in increased abundance of Reactive Nitrogen Species, in Kidney (PMID 31639282)
- [camphene co-treated with geraniol] inhibits the reaction [[nimesulide results in increased reactive nitrogen species metabolic process] which results in increased abundance of Reactive Nitrogen Species], in Mitochondria, Liver (PMID 22509279)
- Fatty Acids, Omega-3 inhibits the reaction [[[[nickel chloride results in increased abundance of Nickel] co-treated with [Cadmium Chloride results in increased abundance of Cadmium]] affects reactive nitrogen species metabolic process] which results in increased abundance of Reactive Nitrogen Species], in Liver (PMID 31639282)
- Fatty Acids, Omega-3 inhibits the reaction [[[[nickel chloride results in increased abundance of Nickel] co-treated with [Cadmium Chloride results in increased abundance of Cadmium]] affects reactive nitrogen species metabolic process] which results in increased abundance of Reactive Nitrogen Species], in Kidney (PMID 31639282)
- kolaviron inhibits the reaction [[Nanotubes, Carbon analog affects reactive nitrogen species metabolic process] which results in increased abundance of Reactive Nitrogen Species], in Liver (PMID 32856799)
- kolaviron inhibits the reaction [[Nanotubes, Carbon analog affects reactive nitrogen species metabolic process] which results in increased abundance of Reactive Nitrogen Species], in Kidney (PMID 32856799)
- [[lead acetate results in increased abundance of Lead] which affects reactive nitrogen species metabolic process] which results in increased abundance of Reactive Nitrogen Species, in Cerebellum, Synaptosomes (PMID 32407874)
- [Nanotubes, Carbon analog affects reactive nitrogen species metabolic process] which results in increased abundance of Reactive Nitrogen Species, in Liver (PMID 32856799)
- [Nanotubes, Carbon analog affects reactive nitrogen species metabolic process] which results in increased abundance of Reactive Nitrogen Species, in Kidney (PMID 32856799)
- [[[nickel chloride results in increased abundance of Nickel] co-treated with [Cadmium Chloride results in increased abundance of Cadmium]] affects reactive nitrogen species metabolic process] which results in increased abundance of Reactive Nitrogen Species, in Liver (PMID 31639282)
- [[[nickel chloride results in increased abundance of Nickel] co-treated with [Cadmium Chloride results in increased abundance of Cadmium]] affects reactive nitrogen species metabolic process] which results in increased abundance of Reactive Nitrogen Species, in Kidney (PMID 31639282)
- [[nickel chloride results in increased abundance of Nickel] which affects reactive nitrogen species metabolic process] which results in increased abundance of Reactive Nitrogen Species, in Liver (PMID 31639282)
- [[nickel chloride results in increased abundance of Nickel] which affects reactive nitrogen species metabolic process] which results in increased abundance of Reactive Nitrogen Species, in Kidney (PMID 31639282)
- [nimesulide results in increased reactive nitrogen species metabolic process] which results in increased abundance of Reactive Nitrogen Species, in Mitochondria, Liver (PMID 22509279)
- Silymarin inhibits the reaction [[nimesulide results in increased reactive nitrogen species metabolic process] which results in increased abundance of Reactive Nitrogen Species], in Mitochondria, Liver (PMID 22509279)
